Reaction: PMF [side 1] + Histidyl-Aspartate [side 1] = PMF [side 2] + Histidyl-Aspartate [side 2]
Mass and charge balanced. Transport between compartments.

The same reaction in each source database:
- BiGG: H+ [cytosol] + Histidyl-Aspartate [cytosol] = H+ [extracellular] + Histidyl-Aspartate [extracellular]
- VMH: h [extracellular] + Histidyl-Aspartate [extracellular] => h [cytosol] + Histidyl-Aspartate [cytosol]

Names: Transport of HisAsp, Extracellular

Source identifiers: BiGG HISASPt, VMH HISASPt
MetaNetX MNXR158188
